Reaction class: C1b-C1c:*-O1a:C1c+C5a-C1c+C1c; C5a-C1c:*-*:C1b+C6a+O5a-C1c+C6a+O1a
KEGG reaction class RC00543 (atom-type changes at the reaction centre, the different atoms and the matched atoms)

## Substrate-product pairs
- L-Galactonate / 2-Dehydro-3-deoxy-L-galactonate
- 2-Dehydro-3-deoxy-D-gluconate / D-Mannonate
- 2-Dehydro-3,6-dideoxy-6-sulfo-D-gluconate / 6-Deoxy-6-sulfo-D-gluconate
- 2-Dehydro-3-deoxy-D-gluconate / D-Altronate
- 5-Dehydro-4-deoxy-D-glucarate / D-Galactarate
- L-Fuconate / 2-Dehydro-3-deoxy-L-fuconate
- D-Arabinonate / 2-Dehydro-3-deoxy-D-xylonate
- D-Fuconate / 2-Dehydro-3-deoxy-D-fuconate
- L-Arabinonate / 2-Dehydro-3-deoxy-L-arabinonate
- D-Glucarate / 2-Dehydro-3-deoxy-D-glucarate
- D-Xylonate / 2-Dehydro-3-deoxy-D-xylonate
- L-Rhamnonate / 2-Dehydro-3-deoxy-L-rhamnonate
- 6-Phospho-D-gluconate / 2-Dehydro-3-deoxy-6-phospho-D-gluconate
- 5-Dehydro-4-deoxy-D-glucarate / D-Glucarate
- 2-Dehydro-3-deoxy-D-gluconate / D-Gluconic acid
- D-Galactarate / (2S,3R)-2,3-Dihydroxy-5-oxohexanedioate
- 5-Dehydro-4-deoxy-D-glucarate / L-Altarate
- D-Galactonate / 2-Dehydro-3-deoxy-D-galactonate

## Reactions
- L-Galactonate <=> 2-Dehydro-3-deoxy-L-galactonate + H2O (R10532)
- D-Mannonate <=> 2-Dehydro-3-deoxy-D-gluconate + H2O (R05606)
- 6-Deoxy-6-sulfo-D-gluconate <=> 2-Dehydro-3,6-dideoxy-6-sulfo-D-gluconate + H2O (R11214)
- D-Altronate <=> 2-Dehydro-3-deoxy-D-gluconate + H2O (R01540)
- D-Galactarate <=> 5-Dehydro-4-deoxy-D-glucarate + H2O (R05608)
- L-Fuconate <=> 2-Dehydro-3-deoxy-L-fuconate + H2O (R03688)
- D-Arabinonate <=> 2-Dehydro-3-deoxy-D-xylonate + H2O (R03032)
- D-Fuconate <=> 2-Dehydro-3-deoxy-D-fuconate + H2O (R03671)
- L-Arabinonate <=> 2-Dehydro-3-deoxy-L-arabinonate + H2O (R02522)
- D-Glucarate <=> 2-Dehydro-3-deoxy-D-glucarate + H2O (R08056)
- D-Xylonate <=> 2-Dehydro-3-deoxy-D-xylonate + H2O (R02429)
- L-Rhamnonate <=> 2-Dehydro-3-deoxy-L-rhamnonate + H2O (R03774)
- 6-Phospho-D-gluconate <=> 2-Dehydro-3-deoxy-6-phospho-D-gluconate + H2O (R02036)
- D-Glucarate <=> 5-Dehydro-4-deoxy-D-glucarate + H2O (R02752)
- D-Gluconic acid <=> 2-Dehydro-3-deoxy-D-gluconate + H2O (R01538)
- D-Galactarate <=> (2S,3R)-2,3-Dihydroxy-5-oxohexanedioate + H2O (R11077)
- L-Altarate <=> 5-Dehydro-4-deoxy-D-glucarate + H2O (R11075)
- D-Galactonate <=> 2-Dehydro-3-deoxy-D-galactonate + H2O (R03033)

## Pathways
- Pentose phosphate pathway (rn00030)
- Pentose and glucuronate interconversions (rn00040)
- Fructose and mannose metabolism (rn00051)
- Galactose metabolism (rn00052)
- Ascorbate and aldarate metabolism (rn00053)
- Sulfoquinovose metabolism (rn00566)
- Metabolic pathways (rn01100)
- Microbial metabolism in diverse environments (rn01120)
- Carbon metabolism (rn01200)

## Orthologs
- D-arabinonate dehydratase [EC:4.2.1.5] (K01683)
- galactonate dehydratase [EC:4.2.1.6] (K01684)
- altronate hydrolase [EC:4.2.1.7] (K01685)
- mannonate dehydratase [EC:4.2.1.8] (K01686)
- phosphogluconate dehydratase [EC:4.2.1.12] (K01690)
- glucarate dehydratase [EC:4.2.1.40] (K01706)
- galactarate dehydratase [EC:4.2.1.42] (K01708)
- gluconate/galactonate dehydratase [EC:4.2.1.140] (K05308)
- mannonate dehydratase [EC:4.2.1.8] (K08323)
- L-rhamnonate dehydratase [EC:4.2.1.90] (K12661)
- L-arabonate dehydrase [EC:4.2.1.25] (K13875)
- D-xylonate dehydratase [EC:4.2.1.82] (K14275)
- altronate dehydratase small subunit [EC:4.2.1.7] (K16849)
- altronate dehydratase large subunit [EC:4.2.1.7] (K16850)
- L-galactonate dehydratase [EC:4.2.1.146] (K18102)
- L-fuconate dehydratase [EC:4.2.1.68] (K18334)
- L-talarate/galactarate dehydratase [EC:4.2.1.156 4.2.1.42] (K20023)
- xylonate dehydratase [EC:4.2.1.82] (K22186)
- xylonate dehydratase [EC:4.2.1.82] (K22396)
- 6-deoxy-6-sulfo-D-gluconate dehydratase [EC:4.2.1.162] (K28633)
